Organism: Yersinia pseudotuberculosis serotype I (strain IP32953)

Sub-pathway: AMP from IMP
Step 1 of 2: Adenylosuccinate synthetase, gene purA (YPTB0430), UniProt Q66FB0, EC 6.3.4.4
  IMP + L-aspartate + GTP = N(6)-(1,2-dicarboxyethyl)-AMP + GDP + phosphate + 2 H(+) [RHEA:15753]
  Cofactors: Mg(2+)
  Location: Cytoplasm
  Evidence for the pathway: by sequence model

Pathway: AMP biosynthesis via de novo pathway (purine metabolism) in Yersinia pseudotuberculosis serotype I (strain IP32953).
